Dnttip1 (MGI:MGI:1923483)
GO-CAM causal activity model. Organism: Mus musculus.

Annotated activities:
- Dnttip1 has DNA binding [sequence orthology: PMID 11473582]
- Dnttip1 has enzyme activator activity [sequence orthology: PMID 11473582]
- Dnttip1 has protein homodimerization activity [sequence orthology: PMID 11473582]
Other statements:
- Dnttip1 (located in nucleus) [sequence orthology: PMID 11473582]